6-methylpretetramide biosynthesis

Organisms with evidence: Streptomyces rimosus subsp. rimosus ATCC 10970
Source: MetaCyc
The source copy stores no step order; order and directions below are inferred from shared metabolites.

Steps:
1. nonaketamide monocyclic intermediate-[OxyC acyl-carrier protein] => nonaketamide tricyclic intermediate-[OxyC acyl-carrier protein] + 2 H2O (EC 4.2.1.M10; RXN-17984)
   enzyme: tetracycline nonaketamide B/C rings cyclase/dehydratase [Streptomyces rimosus subsp. rimosus ATCC 10970], encoded by oxyN (L8EYR2)
   follows step 7
2. nonaketamide tricyclic intermediate-[OxyC acyl-carrier protein] => pretetramide + an OxyC acyl-carrier protein + H+ (EC 5.5.1.-; RXN-17983)
   enzyme: pretetramide synthase [Streptomyces rimosus subsp. rimosus ATCC 10970], encoded by oxyI (L8EUQ0)
3. malonyl-CoA + L-glutamine + ATP + H2O => malonamoyl-CoA + L-glutamate + AMP + diphosphate + H+ (EC 6.3.5.M2; RXN-17973)
   enzyme: malonamoyl-CoA synthetase [Streptomyces rimosus subsp. rimosus ATCC 10970], encoded by oxyD (L8EVF2)
4. malonamoyl-CoA + an OxyC acyl-carrier protein => malonamoyl-[OxyC acyl-carrier protein] + coenzyme A (EC 2.3.1.M29; RXN-17974)
   enzyme: malonamyl-CoA:OxyC transferase [Streptomyces rimosus subsp. rimosus ATCC 10970], encoded by oxyC (L8EW00)
   follows step 2
5. malonamoyl-[OxyC acyl-carrier protein] + 8 malonyl-CoA + 8 H+ => nonaketamide-[OxyC acyl-carrier protein] + 8 CO2 + 8 coenzyme A (EC 2.3.1.260; RXN-17985)
   enzyme: nonaketamide synthase [Streptomyces rimosus subsp. rimosus ATCC 10970], encoded by oxyB (L8EUP4) + oxyA (L8EVX4)
6. nonaketamide-[OxyC acyl-carrier protein] + NADPH + H+ => C9-reduced nonaketamide-[OxyC acyl-carrier protein] + NADP+ (EC 1.1.1.M31; RXN-17986)
   enzyme: nonaketamide C9-dehydrogenase [Streptomyces rimosus subsp. rimosus ATCC 10970], encoded by oxyJ (L8EW04)
7. C9-reduced nonaketamide-[OxyC acyl-carrier protein] => nonaketamide monocyclic intermediate-[OxyC acyl-carrier protein] + 2 H2O (EC 4.2.1.M9; RXN-17987)
   enzyme: tetracycline nonaketamide D-ring cyclase/dehydratase [Streptomyces rimosus subsp. rimosus ATCC 10970], encoded by oxyK (L8EVJ1)
8. S-adenosyl-L-methionine + pretetramide => S-adenosyl-L-homocysteine + 6-methylpretetramide + H+ (EC 2.1.1.M31; RXN-17982)
   enzyme: pretetramide C-6-methyltransferase [Streptomyces rimosus subsp. rimosus ATCC 10970], encoded by oxyF (L8EUS1)
   follows step 2

Genes (9): oxyN, oxyI, oxyD, oxyC, oxyB, oxyA, oxyJ, oxyK, oxyF

Identifier: PWY-7811
Pathway class: Antibiotic Biosynthesis
Part of: superpathway of tetracycline and oxytetracycline biosynthesis
Expected taxonomic range: Bacteria
